Caption: Spliceosome pathway steps: 1) after U1 base pair with the consensus 5’ splice site, SF1 (Splicing Factor 1) binds the branch point A; U2AF (U2 snRNP associated factor) associates with the polypyrimidine tract and 3’ splice site, and the U2 snRNP associates with the branch point A via base-paring interactions, displacing SF1. 2) A trimeric snRNP complex of U4/U5/U6 joins the initial complex to form the spliceosome. 3) Rearrangements of base-pairing interactions between snRNAs transform the spliceosome into a catalytically active unit and destabilize the U1 and U4 snRNPs, which are released. 4) The catalytic core (i.e., U6/U2), then catalyzes the first transesterification reaction. 5) Following further reorganizations between the snRNPs, the second transesterification reaction connects to the 2 exons and releases the intron as a lariat structure together with the remaining snRNPs. 6) The removed lariat intron is transformed into a linear RNA by a debranching enzyme. In this spliceosome pathway figure, the effect of heat stress in white blood cells of dairy calves is represented through the EJC/TREX complex, the Prp19 complex and associated proteins. Modified from Lodish et al. 2013 (Lodish et al. 2013)
Paper: Transcriptome changes in leukocytes of dairy calves exposed to heat stress. Sonia J Moisá, et al. Transl Anim Sci. 2026;10(NA). PMC13152581, F5
Pathway figure: Transcriptome changes in leukocytes of dairy calves exposed to heat stress
